Reaction class: C1y-C8y:*-*:C1y+C2x+O1a-C8y+C8x+O1a; C1y-C8y:*-*:C1y+C2x+O1a-C8y+C8x+O1a
KEGG reaction class RC00386 (atom-type changes at the reaction centre, the different atoms and the matched atoms)

[Substrate-product pairs]
4-Fluorocatechol / 4-Fluorocyclohexadiene-cis,cis-1,2-diol
Catechol / trans-1,2-Dihydrobenzene-1,2-diol
4,5-Dihydroxyphthalate / cis-4,5-Dihydroxycyclohexa-1(6),2-diene-1,2-dicarboxylate
Catechol / cis-1,2-Dihydrobenzene-1,2-diol
4-Bromocatechol / Bromobenzene-3,4-dihydrodiol

[Reactions]
4-Fluorocyclohexadiene-cis,cis-1,2-diol + NAD+ <=> 4-Fluorocatechol + NADH + H+ (R08105)
trans-1,2-Dihydrobenzene-1,2-diol + NADP+ <=> Catechol + NADPH + H+ (R00814)
cis-4,5-Dihydroxycyclohexa-1(6),2-diene-1,2-dicarboxylate + NAD+ <=> 4,5-Dihydroxyphthalate + NADH + H+ (R05275)
cis-1,2-Dihydrobenzene-1,2-diol + NAD+ <=> Catechol + NADH + H+ (R00812)
Bromobenzene-3,4-dihydrodiol <=> 4-Bromocatechol (R07078)

[Pathways]
Chlorocyclohexane and chlorobenzene degradation (rn00361)
Benzoate degradation (rn00362)
Fluorobenzoate degradation (rn00364)
Polycyclic aromatic hydrocarbon degradation (rn00624)
Metabolism of xenobiotics by cytochrome P450 (rn00980)
Metabolic pathways (rn01100)
Microbial metabolism in diverse environments (rn01120)
Degradation of aromatic compounds (rn01220)

[Orthologs]
cis-1,2-dihydrobenzene-1,2-diol/chlorobenzene dihydrodiol dehydrogenase [EC:1.3.1.19 1.3.1.119] (K16269)
phthalate 4,5-cis-dihydrodiol dehydrogenase [EC:1.3.1.64] (K18067)
